Bromobenzene-2,3-oxide (cpd10537) in ModelSEED biochemistry

formula C6H5BrO, charge 0, mass 173.0; SMILES BrC1=CC=CC2OC12; InChIKey RLBVUCNBWFGERE-UHFFFAOYSA-N

Synonyms: Bromobenzene-2,3-epoxide

KEGG C14840

Formed in:
- NADPH + O2 + H+ + Bromobenzene => H2O + NADP + Bromobenzene-2,3-oxide (rxn04871, EC 1.14.14.1)
- 2-Bromophenol => Bromobenzene-2,3-oxide (rxn04877)
Consumed in:
- GSH + Bromobenzene-2,3-oxide <=> 2,3-Dihydro-2-S-glutathionyl-3-hydroxy bromobenzene (rxn04873, EC 2.5.1.18)
- H2O + Bromobenzene-2,3-oxide <=> Bromobenzene-2,3-dihydrodiol (rxn04875, EC 3.3.2.9)